RHEA:76619: (6E)-8-methylnon-6-enoyl-CoA + 4-hydroxy-3-methoxy-benzenemethanol = capsiate + CoA

Left side:
- (6E)-8-methylnon-6-enoyl-CoA [(6E)-8-methylnon-6-enoyl-CoA(4−)]: CHEBI:149597; formula C31H48N7O17P3S, charge -4; SMILES CC(C)/C=C/CCCCC(=O)SCCNC(=O)CCNC(=O)[C@H](O)C(C)(C)COP(=O)([O-])OP(=O)([O-])OC[C@H]1O[C@@H](n2cnc3c(N)ncnc32)[C@H](O)[C@@H]1OP(=O)([O-])[O-]
- 4-hydroxy-3-methoxy-benzenemethanol [vanillyl alcohol]: CHEBI:18353; formula C8H10O3, charge 0; SMILES COc1cc(CO)ccc1O
Right side:
- capsiate: CHEBI:134190; formula C18H26O4, charge 0; SMILES COc1cc(COC(=O)CCCC/C=C/C(C)C)ccc1O
- CoA [coenzyme A(4−)]: CHEBI:57287; formula C21H32N7O16P3S, charge -4; SMILES CC(C)(COP(=O)([O-])OP(=O)([O-])OC[C@H]1O[C@@H](n2cnc3c(N)ncnc32)[C@H](O)[C@@H]1OP(=O)([O-])[O-])[C@@H](O)C(=O)NCCC(=O)NCCS
Reaction SMILES (left to right): CC(C)/C=C/CCCCC(=O)SCCNC(=O)CCNC(=O)[C@H](O)C(C)(C)COP(=O)([O-])OP(=O)([O-])OC[C@H]1O[C@@H](N2C=NC3=C2N=CN=C3N)[C@H](O)[C@@H]1OP(=O)([O-])[O-].COC1=CC(CO)=CC=C1O>>COC1=C(O)C=CC(COC(=O)CCCC/C=C/C(C)C)=C1.CC(C)(COP(=O)([O-])OP(=O)([O-])OC[C@H]1O[C@@H](N2C=NC3=C2N=CN=C3N)[C@H](O)[C@@H]1OP(=O)([O-])[O-])[C@@H](O)C(=O)NCCC(=O)NCCS
Status: approved, chemically balanced.
Comment: Involvement of Pun1 in capsiate biosynthesis: DOI=10.1007/s11032-012-9811-y Han K., Jeong H.-J., Sung J., Keum Y.S., Cho M.-C., Kim J.-H., Kwon J.-K., Kim B.-D., Kang B.-C. Biosynthesis of capsinoid is controlled by the Pun1 locus in pepper. Mol. Breed. 31:537-548 (2013) https://link.springer.com/content/pdf/10.1007/s11032-012-9811-y.pdf?pdf

Enzymes curated in Swiss-Prot (3 proteins, 3 organisms):
- Capsicum annuum (Capsicum pepper): PUN1, Acyltransferase Pun1 (D2Y3X2; physiological direction left-to-right; curator inference)
- Capsicum chinense (Scotch bonnet) (Bonnet pepper): PUN1, Acyltransferase Pun1 (A0A2G3D6U1; physiological direction left-to-right; by similarity)
- Capsicum frutescens (Cayenne pepper) (Tabasco pepper): PUN1, Acyltransferase Pun1 (Q58VT1; physiological direction left-to-right; by similarity)

Literature: PMID:35858994, PMID:24147886
